A KEGG ortholog group

[Pathways]
* Vancomycin resistance (map01502)
* Two-component system (map02020)

[Modules]
* Vancomycin resistance, D-Ala-D-Ser type (M00652)

[Functional classification]
* KEGG Orthology (KO) > Brite Hierarchies > Protein families: signaling and cellular processes > Antimicrobial resistance genes
* Enzymes > 6. Ligases > 6.3  Forming carbon-nitrogen bonds > 6.3.2  Acid-D-amino-acid ligases (peptide synthases) > 6.3.2.35  this ortholog
* Antimicrobial resistance genes > Gene sets > Vancomycin resistance modules > Vancomycin resistance, D-Ala-D-Ser type

The ortholog described above: D-alanine---D-serine ligase
KEGG ortholog K18856
Symbol: vanC, vanE, vanG
EC: 6.3.2.35

[Cross-references]
* COG: COG1181

[References]
* Nishiyama M et al. Identification of Enterococcus faecium and Enterococcus faecalis as vanC-type Vancomycin-Resistant Enterococci (VRE) from sewage and river water in the provincial city of Miyazaki, Japan. J Environ Sci Health A Tox Hazard Subst Environ Eng 50:16-25 (2015) doi:10.1080/10934529.2015.964599
* Boyd DA et al. Molecular characterization of the vanE gene cluster in vancomycin-resistant Enterococcus faecalis N00-410 isolated in Canada. Antimicrob Agents Chemother 46:1977-9 (2002) doi:10.1128/AAC.46.6.1977-1979.2002
* Meziane-Cherif D et al. Structural and functional characterization of VanG D-Ala:D-Ser ligase associated with vancomycin resistance in Enterococcus faecalis. J Biol Chem 287:37583-92 (2012) doi:10.1074/jbc.M112.405522
* Dutka-Malen S et al. Sequence of the vanC gene of Enterococcus gallinarum BM4174 encoding a D-alanine:D-alanine ligase-related protein necessary for vancomycin resistance. Gene 112:53-8 (1992) PMID:1551598
